Organism: Mus musculus
Source: CORUM
Purification: anti bait coimmunoprecipitation
Reference: PMID 16103111

Subunits (4):
- Ufd1 (ubiquitin recognition factor in ER-associated degradation 1): Ubiquitin fusion degradation protein 1 homolog
- Itpr1 (inositol 1,4,5-trisphosphate receptor 1): Inositol 1,4,5-trisphosphate receptor type 1
- Vcp (valosin containing protein): Transitional endoplasmic reticulum ATPase
- Nploc4 (NPL4 homolog, ubiquitin recognition factor): Nuclear protein localization protein 4 homolog

Complex: Vcp-Ufd1-Npl4-IP3 receptor complex
The p97-Ufd1-Npl4 complex couples ubiquitinated IP3 receptors to proteasomal degradation and plays a key role in IP3 receptor processing. These data also establish that the p97-Ufd1-Npl4 complex mediates endoplasmic reticulum-associated degradation in mammalian cells.
Synonyms: p97-Ufd1-Npl4-IP3 receptor complex
Functions: proteasome-mediated ubiquitin-dependent protein catabolic process; ubiquitin-dependent protein catabolic process; protein binding; endoplasmic reticulum; phosphatidylinositol-mediated signaling
